MNXR173151: galactitol:NADP+ 1-oxidoreductase

Reaction: beta-D-galactose + H(+) + NADPH = galactitol + NADP(+)
Mass and charge balanced.
Compounds:
- beta-D-galactose (MNXM112; chebi:27667), C6H12O6, charge 0, SMILES OC[C@H]1O[C@@H](O)[C@H](O)[C@@H](O)[C@H]1O
- H(+) (MNXM1; mnx:PROTON), H, charge 1, SMILES [H+]
- NADPH (MNXM738702; chebi:57783), C21H26N7O17P3, charge -4, SMILES NC(=O)C1=CN([C@@H]2O[C@H](COP(=O)([O-])OP(=O)([O-])OC[C@H]3O[C@@H](N4C=NC5=C4N=CN=C5N)[C@H](OP(=O)([O-])[O-])[C@@H]3O)[C@@H](O)[C@H]2O)C=CC1
- galactitol (MNXM1233; chebi:16813), C6H14O6, charge 0, SMILES OC[C@@H](O)[C@H](O)[C@H](O)[C@@H](O)CO
- NADP(+) (MNXM5; chebi:58349), C21H25N7O17P3, charge -3, SMILES NC(=O)C1=CC=C[N+]([C@@H]2O[C@H](COP(=O)([O-])OP(=O)([O-])OC[C@H]3O[C@@H](N4C=NC5=C4N=CN=C5N)[C@H](OP(=O)([O-])[O-])[C@@H]3O)[C@@H](O)[C@H]2O)=C1
EC numbers: 1.1.1.21 (aldose reductase)

The same reaction in each source database:
- ModelSEED rxn15126 (galactitol:NADP+ 1-oxidoreductase; R01095; beta-D-galactose reductase): NADPH + H+ + beta D-Galactose = NADP + Dulcose
- ModelSEED rxn22376 (beta-D-galactose reductase; RXN-12078.d; galactitol:NADP+ 1-oxidoreductase): NADP + Dulcose = NADPH + H+ + beta D-Galactose
